# D-erythrulose-4-phosphate ketose-aldose isomerase
KEGG reaction R11333

[Equation]
D-Erythrulose 4-phosphate <=> D-Erythrose 4-phosphate

[Compounds]
  D-Erythrose 4-phosphate (C00279, C4H9O7P)
  D-Erythrulose 4-phosphate (C03604, C4H9O7P)

[Substrate-product pairs]
  D-Erythrose 4-phosphate / D-Erythrulose 4-phosphate (RC00541)

[Enzymes]
  D-erythrulose 4-phosphate isomerase (EC 5.3.1.34)

[Cross-references]
  RHEA: 48787
